Organism: Homo sapiens

Regulation collected from pathway and interaction resources:
PRKACA (cAMP-dependent protein kinase catalytic subunit alpha) inhibits (majority of sources) or activates [this gene product] [HPRD, HPRD-phos, PhosphoNetworks, PhosphoPoint, PhosphoSite, SIGNOR, Wang, iPTMnet, phosphoELM; PMID 18669648, 20068231, 9407077]
CSNK2A1 (Casein kinase II subunit alpha) activates [this gene product] [HPRD, PhosphoPoint, PhosphoSite, SIGNOR, iPTMnet, phosphoELM; PMID 9407077]
CSNK2A2 (Casein kinase II subunit alpha') activates [this gene product] [HPRD, PhosphoPoint, PhosphoSite, SIGNOR, iPTMnet, phosphoELM; PMID 9407077]
LYN (Tyrosine-protein kinase Lyn) inhibits [this gene product] [HPRD, InnateDB, PhosphoNetworks, PhosphoPoint, PhosphoSite, SIGNOR, dbPTM, iPTMnet, phosphoELM; PMID 11104670]
MELK (Maternal embryonic leucine zipper kinase) acts on [this gene product] [HPRD, PhosphoPoint; PMID 16216881]
Signalling regulators without a cited paper, each activates [this gene product]: BUB1, CSNK1E, DYRK2, FRK, RAF1, RIOK1, RPS6KB1, TNNI3K, WEE1 [PhosphoNetworks, Wang]; CAMKK1, CLK2, EEF2K, RPS6KA2, STK16, STK17A, SYK, TYK2 [Wang]
Signalling regulators without a cited paper, each acts on [this gene product]: PRKX, PRKY [HPRD, PhosphoSite, phosphoELM]
POU5F1 (POU domain, class 5, transcription factor 1) induces transcription of [this gene product] [ExTRI, NTNU.Curated; PMID 23307555]
Phosphorylation at Thr19 by CSNK2A1 [KEA; PMID 9407077]; CSNK2A2 [KEA; PMID 9407077]
Phosphorylation at Ser36 by PRKACA [HPRD, KEA; PMID 18669648, 20068231, 9407077]
Phosphorylation at Tyr40 by LYN [KEA; PMID 11104670]
Phosphorylation at Ser57 by PRKACA [KEA; PMID 9407077]
Phosphorylation at Ser62 by CSNK2A1 [KEA; PMID 9407077]; CSNK2A2 [KEA; PMID 9407077]
Phosphorylation at Tyr111 by LYN [KEA; PMID 11104670]
Phosphorylation at Tyr122 by LYN [KEA; PMID 11104670]
Phosphorylation at Thr161 by CSNK2A1 [HPRD, KEA, SIGNOR, phosphoELM; PMID 9407077]; CSNK2A2 [HPRD, KEA, SIGNOR, phosphoELM; PMID 9407077]
Phosphorylation at Ser178 by PRKACA [HPRD, KEA, PhosphoSite, SIGNOR, phosphoELM; PMID 18669648, 20068231, 9407077]; PRKX [HPRD, PhosphoSite, phosphoELM]; PRKY [HPRD, PhosphoSite, phosphoELM]
Phosphorylation at Tyr193 by LYN [KEA; PMID 11104670]
Phosphorylation at Ser199 by PRKACA [HPRD, KEA, PhosphoNetworks, PhosphoSite, SIGNOR, phosphoELM; PMID 9407077]; PRKX [HPRD, PhosphoSite, phosphoELM]; PRKY [HPRD, PhosphoSite, phosphoELM]
Phosphorylation at Ser204 by CSNK2A1 [HPRD, KEA, SIGNOR, phosphoELM; PMID 9407077]; CSNK2A2 [HPRD, KEA, SIGNOR, phosphoELM; PMID 9407077]
Phosphorylation at Tyr264 by LYN [HPRD, KEA, SIGNOR, dbPTM, phosphoELM; PMID 11104670]
Phosphorylation at Tyr335 by LYN [HPRD, KEA, PhosphoNetworks, PhosphoSite, SIGNOR, phosphoELM; PMID 11104670]
Binding partners, no direction known: CDC5L [DOMINO, HPRD, Lit-BM-17, SPIKE; PMID 10827081, 16189514]; CRMP1 [HPRD, SPIKE; PMID 16169070]; EED [HINT, HPRD; PMID 12788942, 17804093]; ERG28 [HPRD, SPIKE; PMID 16169070]; GBP2 [HPRD, SPIKE; PMID 16169070]; PPP1CB [HINT, IntAct, SPIKE; PMID 17353931, 26496610, 27880917, 28330616, 33961781, 17145710]; PPP1CC [BioGRID, HINT, HPRD, HuRI, Lit-BM-17; PMID 11104670, 21382349, 23080069, 24366813, 26496610, 28330616, 33961781, 7499293, 20516061, 26186194]; SETDB1 [HPRD, SPIKE; PMID 16169070]; STC2 [HPRD, SPIKE; PMID 16169070]

Intercellular roles and location: intracellular

Target: PPP1R8
Identifier: Q12972
Protein name: Nuclear inhibitor of protein phosphatase 1